# 9alpha-Fluoro-11beta-hydroxy-2alpha-methyl-4-pregnene-3,20-dione
KEGG compound C15369
Also called: 9alpha-Fluoro-11beta-hydroxy-2alpha-methylprogesterone

[Properties]
- Formula: C22H31FO3
- Exact mass: 362.2257
- Mol weight: 362.4781

[Cross-references]
- PubChem: 17396366
- ChEBI: 79871
- NIKKAJI: J610.523H
